# STRASSER_ELF3X16-TEMPERATURE_UP

Organism: Arabidopsis thaliana
Source: PlantGSEA

Up-regulated genotype (elf3) x temperature of 16 interaction (p<0.01, uncorrected) (Table S4 PubmedID:19187043)

Plants regulate their time to flowering by gathering information from the environment. Photoperiod and temperature are among the most important environmental variables. Sub-optimal, but not near-freezing, temperatures regulate flowering through the thermosensory pathway, which overlaps with the autonomous pathway. Here we show that ambient temperature regulates flowering by two genetically distinguishable pathways, one requiring TFL1 and another requiring ELF3. The delay in flowering time observed at lower temperatures was partially suppressed in single elf3 and tfl1 mutants, whereas double elf3 tfl1 mutants were insensitive to temperature. tfl1 mutations abolished the temperature response in cryptochrome mutants that are deficient in photoperiod perception, but not in phyB mutants, which have a constitutive photoperiodic response. In contrast to tfl1, elf3 mutations were able to suppress the temperature response in phyB mutants, but not in cryptochrome mutants. Gene expression profiles revealed that the tfl1 and elf3 effects are due to the activation of different sets of genes, and identified CCA1 and SOC1/AGL20 as being important cross-talk points. Finally, genome-wide gene expression analysis strongly suggests a general and complementary role for ELF3 and TFL1 in temperature signalling

Genes (59):
- AT1G02060 (Tetratricopeptide repeat (TPR)-like superfamily protein)
- AT1G16500 (filamentous hemagglutinin transporter)
- AT1G23140 (Calcium-dependent lipid-binding (CaLB domain) family protein)
- AT1G24575 (DEAD-box ATP-dependent RNA helicase-like protein)
- AT1G24735 (S-adenosyl-L-methionine-dependent methyltransferases superfamily protein)
- AT1G49570 (Peroxidase superfamily protein)
- AT1G56150 (SAUR-like auxin-responsive protein family)
- AT1G65560 (Zinc-binding dehydrogenase family protein)
- AT1G67470 (Protein kinase superfamily protein)
- AT1G68340 (hypothetical protein (DUF1639))
- AT1G77400 (extensin-like protein)
- AT2G22200 (Integrase-type DNA-binding superfamily protein)
- AT2G23440 (uncharacterized protein)
- AT2G31790 (UDP-Glycosyltransferase superfamily protein)
- AT2G35480 (envelope glycoprotein)
- AT2G48080 (oxidoreductase, 2OG-Fe(II) oxygenase family protein)
- AT3G60480 (StAR lipid transfer-like protein)
- AT3G61930 (uncharacterized protein)
- AT4G14090 (UDP-Glycosyltransferase superfamily protein)
- AT4G26950 (senescence regulator (Protein of unknown function, DUF584))
- AT4G32230 (uncharacterized protein)
- AT5G14650 (Pectin lyase-like superfamily protein)
- AT5G20790 (uncharacterized protein)
- AT5G23830 (MD-2-related lipid recognition domain-containing protein)
- AT5G52050 (MATE efflux family protein)
- AT5G52190 (Sugar isomerase (SIS) family protein)
- AT5MAT (HXXXD-type acyl-transferase family protein)
- bZIP (basic leucine-zipper 8)
- CIPK12 (CBL-interacting protein kinase 12)
- COL9 (CONSTANS-like 9)
- CORI3 (Tyrosine transaminase family protein)
- CRR42 (DUF3148 family protein)
- CYP82C4 (cytochrome P450, family 82, subfamily C, polypeptide 4)
- CYP94B3 (cytochrome P450, family 94, subfamily B, polypeptide 3)
- DIC3 (dicarboxylate carrier 3)
- GPT2 (glucose-6-phosphate/phosphate translocator 2)
- GSTF14 (glutathione S-transferase (class phi) 14)
- IPT8 (ATP/ADP isopentenyltransferase)
- KUF1 (KAR-UP F-box 1)
- LOX1 (lipoxygenase 1)
- LOX2 (lipoxygenase 2)
- LTP4 (lipid transfer protein 4)
- MYB10 (myb domain protein 10)
- NAS2 (nicotianamine synthase 2)
- NRT1.7 (nitrate transporter 1.7)
- PAP17 (purple acid phosphatase 17)
- PFA-DSP4 (Phosphotyrosine protein phosphatases superfamily protein)
- PP2-A8 (phloem protein 2-A8)
- PRK2A (Leucine-rich repeat protein kinase family protein)
- PUB19 (ARM repeat superfamily protein)
- PUP1 (purine permease 1)
- SEP4 (K-box region and MADS-box transcription factor family protein)
- SPX1 (SPX domain-containing protein 1)
- SQD1 (sulfoquinovosyldiacylglycerol 1)
- SQD2 (sulfoquinovosyldiacylglycerol 2)
- SRG3 (senescence-related gene 3)
- SULTR1;3 (sulfate transporter 1;3)
- SURF1 (Surfeit locus 1 cytochrome c oxidase biogenesis protein)
- TT8 (basic helix-loop-helix (bHLH) DNA-binding superfamily protein)

Authors: Liming Lai and Xijin Ge
Collection: Literature
